MNXR179839: R_R06086_c

Reaction: GDP (MNXM1103285) + a neolactoside VI(2)-alpha-Fuc,IV(6)-beta-[Fuc-alpha-(1->2)-Gal-beta-(1->4)-GlcNAc]-nLc6Cer(d18:1(4E)) (MNXM41358) = GDP-L-fucose (MNXM1106004) + Monofucosyllactoisooctaosylceramide (MNXM736118)
Not balanced or not checked.
Compounds:
- GDP (MNXM1103285; chebi:58189), C10H12N5O11P2, charge -3, SMILES NC1=NC2=C(N=CN2[C@@H]2O[C@H](COP(=O)([O-])OP(=O)([O-])[O-])[C@@H](O)[C@H]2O)C(=O)N1
- a neolactoside VI(2)-alpha-Fuc,IV(6)-beta-[Fuc-alpha-(1->2)-Gal-beta-(1->4)-GlcNAc]-nLc6Cer(d18:1(4E)) (MNXM41358; chebi:61644), C85H145N4O51*, charge 0, SMILES [*]C(=O)N[C@@H](CO[C@@H]1O[C@H](CO)[C@@H](O[C@@H]2O[C@H](CO)[C@H](O)[C@H](O[C@@H]3O[C@H](CO)[C@@H](O[C@@H]4O[C@H](CO[C@@H]5O[C@H](CO)[C@@H](O[C@@H]6O[C@H](CO)[C@H](O)[C@H](O)[C@H]6O[C@@H]6O[C@@H](C)[C@@H](O)[C@@H](O)[C@@H]6O)[C@H](O)[C@H]5NC(C)=O)[C@H](O)[C@H](O[C@@H]5O[C@H](CO)[C@@H](O[C@@H]6O[C@H](CO)[C@H](O)[C@H](O)[C@H]6O[C@@H]6O[C@@H](C)[C@@H](O)[C@@H](O)[C@@H]6O)[C@H](O)[C@H]5NC(C)=O)[C@H]4O)[C@H](O)[C@H]3NC(C)=O)[C@H]2O)[C@H](O)[C@H]1O)[C@H](O)/C=C/CCCCCCCCCCCCC
- GDP-L-fucose (MNXM1106004; seedM:cpd00272), C16H23N5O15P2, charge -2, SMILES C[C@@H]1O[C@@H](OP(=O)([O-])OP(=O)([O-])OC[C@H]2O[C@@H](N3C=NC4=C3N=C(N)NC4=O)[C@H](O)[C@@H]2O)[C@@H](O)[C@H](O)[C@@H]1O
- Monofucosyllactoisooctaosylceramide (MNXM736118; seedM:cpd21655)

The same reaction in each source database:
- ModelSEED rxn31496 (R_R06086_c): GDP-L-fucose + Monofucosyllactoisooctaosylceramide = GDP + (Gal)4(Glc)1(GlcNAc)3(LFuc)2(Cer)1
